Binding of substrate, endocytic receptor leads to Disturbance, Lysosomal function
Key event relationship 1677, AOP-Wiki
Upstream event: Binding of substrate, endocytic receptor
Downstream event: Disturbance, Lysosomal function

Part of:
- Receptor mediated endocytosis and lysosomal overload leading to kidney toxicity (AOP 257)